SOX2: innate immunity interactions
Curated in InnateDB. Organism: Homo sapiens.

- SOX2 interacts with CEBPD (physical association; SOX2 dna). chromatin immunoprecipitation assay, keratinocyte, breast, PMID 21072181
- SOX2 interacts with TP63 (physical association; SOX2 dna). chromatin immunoprecipitation assay, keratinocyte, breast, PMID 21072181